4-nitrobenzoate + 2 NADPH + 2 H(+) = 4-hydroxylaminobenzoate + 2 NADP(+) + H2O
Rhea reaction RHEA:80195

Left side:
- 4-nitrobenzoate: CHEBI:142863; formula C7H4NO4, charge -1; SMILES O=C([O-])c1ccc([N+](=O)[O-])cc1
- 2 x NADPH [NADPH(4−)]: CHEBI:57783; formula C21H26N7O17P3, charge -4; SMILES NC(=O)C1=CN([C@@H]2O[C@H](COP(=O)([O-])OP(=O)([O-])OC[C@H]3O[C@@H](n4cnc5c(N)ncnc54)[C@H](OP(=O)([O-])[O-])[C@@H]3O)[C@@H](O)[C@H]2O)C=CC1
- 2 x H(+) [hydron]: CHEBI:15378; formula H, charge 1; SMILES [H+]
Right side:
- 4-hydroxylaminobenzoate [4-(hydroxyamino)benzoate]: CHEBI:231457; formula C7H6NO3, charge -1; SMILES O=C([O-])c1ccc(NO)cc1
- H2O [water]: CHEBI:15377; formula H2O, charge 0; SMILES O
- 2 x NADP(+) [NADP(3−)]: CHEBI:58349; formula C21H25N7O17P3, charge -3; SMILES NC(=O)c1ccc[n+]([C@@H]2O[C@H](COP(=O)([O-])OP(=O)([O-])OC[C@H]3O[C@@H](n4cnc5c(N)ncnc54)[C@H](OP(=O)([O-])[O-])[C@@H]3O)[C@@H](O)[C@H]2O)c1
Reaction SMILES (left to right): O=C([O-])C1=CC=C([N+](=O)[O-])C=C1.NC(=O)C1=CN([C@@H]2O[C@H](COP(=O)([O-])OP(=O)([O-])OC[C@H]3O[C@@H](N4C=NC5=C4N=CN=C5N)[C@H](OP(=O)([O-])[O-])[C@@H]3O)[C@@H](O)[C@H]2O)C=CC1.NC(=O)C1=CN([C@@H]2O[C@H](COP(=O)([O-])OP(=O)([O-])OC[C@H]3O[C@@H](N4C=NC5=C4N=CN=C5N)[C@H](OP(=O)([O-])[O-])[C@@H]3O)[C@@H](O)[C@H]2O)C=CC1.[H+].[H+]>>O=C([O-])C1=CC=C(NO)C=C1.NC(=O)C1=CC=C[N+]([C@@H]2O[C@H](COP(=O)([O-])OP(=O)([O-])OC[C@H]3O[C@@H](N4C=NC5=C4N=CN=C5N)[C@H](OP(=O)([O-])[O-])[C@@H]3O)[C@@H](O)[C@H]2O)=C1.NC(=O)C1=CC=C[N+]([C@@H]2O[C@H](COP(=O)([O-])OP(=O)([O-])OC[C@H]3O[C@@H](N4C=NC5=C4N=CN=C5N)[C@H](OP(=O)([O-])[O-])[C@@H]3O)[C@@H](O)[C@H]2O)=C1.[H]O[H]
Status: approved, chemically balanced.
Cross-references: MetaCyc R364-RXN

Enzymes curated in Swiss-Prot (1 proteins, 1 organisms):
- Nocardioides sp. (strain LMS-CY): pnbA, 4-nitrobenzoate reductase (P0DXG6; physiological direction left-to-right; experimental; PMID:34554625)

Literature: PMID:16011758
